Circadian Clock Gene CRY2 Degradation Is Involved in Chemoresistance of Colorectal Cancer.
Source: Biofactoid, through Pathway Commons. Organism: Homo sapiens.
Genes (2): CRY2, FBXW7
Pathway Commons derived these pairs by rule from the database's reactions. Any PMIDs belong to those reactions, and may not test the pair.

Network:
- Found in complexes with one another: CRY2, FBXW7.